# Preprotein cleavage

Organism: Homo sapiens
Source: MitoCarta3.0 (Rath et al. 2021, PMID:33174596)

Members (8):
- MIPEP (mitochondrial intermediate peptidase): (matrix)
- IMMP1L (inner mitochondrial membrane peptidase subunit 1): (inner membrane)
- UQCRC1 (ubiquinol-cytochrome c reductase core protein 1): (inner membrane)
- IMMP2L (inner mitochondrial membrane peptidase subunit 2): (inner membrane)
- PMPCA (peptidase, mitochondrial processing subunit alpha): (matrix)
- UQCRC2 (ubiquinol-cytochrome c reductase core protein 2): (inner membrane)
- PMPCB (peptidase, mitochondrial processing subunit beta): (matrix)
- XPNPEP3 (X-prolyl aminopeptidase 3): (matrix)

Parent terms: is a Protein import and sorting
